# hsa-miR-374c-3p

Organism: Homo sapiens
Source: miRTarBase
Content: experimentally tested microRNA to target interactions; genes are those of the organism named

Weak evidence from HITS-CLIP, PMID 19536157 (1):
- CREB5 (cAMP responsive element binding protein 5)

Weak evidence from HITS-CLIP, PMID 23313552 (3):
HLF, KLHL7, NOA1

Weak evidence from HITS-CLIP, PMID 23824327 (7):
- CTTNBP2NL (CTTNBP2 N-terminal like)
- ELP6 (elongator acetyltransferase complex subunit 6)
- EXOSC6 (exosome component 6)
- MANSC1 (MANSC domain containing 1)
- RD3 (RD3 regulator of GUCY2D)
- TMEM50A (transmembrane protein 50A)
- TTC28 (tetratricopeptide repeat domain 28)

Weak evidence from PAR-CLIP, HITS-CLIP, PMID 21572407 (1):
ZNF485

Weak evidence from PAR-CLIP, PMID 20371350 (4):
HMGB1, ALDOA, HMGB2, KLHL42

Weak evidence from PAR-CLIP, PMID 21572407 (5):
RNF138 SALL1 CAMSAP2 TUB FAM135A

Weak evidence from PAR-CLIP, PMID 22012620 (7):
- DLGAP5 (DLG associated protein 5)
- SASH3 (SAM and SH3 domain containing 3)
- MKKS (MKKS centrosomal shuttling protein)
- MYCN (MYCN proto-oncogene, bHLH transcription factor)
- GSPT1 (G1 to S phase transition 1)
- FMN2 (formin 2)
- STXBP5L (syntaxin binding protein 5L)

Weak evidence from PAR-CLIP, PMID 22291592 (1):
ARL6IP6

Weak evidence from PAR-CLIP, PMID 23446348 (3):
ZSCAN25 H2BC17 YWHAZ

Weak evidence from PAR-CLIP, PMID 23592263 (2):
PCNA, ZC3H10

Weak evidence from PAR-CLIP, PMID 23708386 (1):
TMEM233

Weak evidence from PAR-CLIP, PMID 27292025 (1):
- MDM4 (MDM4 regulator of p53)
